A compound

Properties:
* Formula: C20H30O
* Exact mass: 286.2297
* Mol weight: 286.4516

Reactions:
* Levopimarinol <=> this compound (R06355, EC 1.14.13.-)
* this compound <=> Levopimaric acid (R06358)

Pathways:
* Diterpenoid biosynthesis (map00904)
* Biosynthesis of secondary metabolites (map01110)

Classification:
* Lipids > PR  Prenol lipids > PR01 Isoprenoids > PR0104 C20 isoprenoids (diterpenes) > PR010405 Abietane diterpenoids

Name of this compound: Levopimarinal
KEGG compound C11886
Also called: Abieta-8(14),12-dien-18-al

Cross-references:
* CAS: 103654-28-0
* PubChem: 14048
* ChEBI: 52483
* LIPIDMAPS: LMPR0104050009
* 3DMET: B04365
* NIKKAJI: J428.791F
